HCFC2 (host cell factor C2)
Signalling relations curated in SPIKE. Organism: Homo sapiens.

- Member of: MLL1/2-COMPASS (complex)
- Interacts with: MEN1 (Y2H) [PMID 17145710]; KMT2A (Y2H) [PMID 15199122, 17145710]; UTP18 (Y2H) [PMID 17145710]; RBBP5 (Y2H) [PMID 17145710]; ASH2L (Y2H) [PMID 17145710]